EC 2.4.1.212: hyaluronan synthase (BRENDA) (part 5 of 5)
Reaction: UDP-alpha-D-glucuronate + N-acetyl-beta-D-glucosaminyl-(1->4)-beta-D-glucuronosyl-(1->3)-[nascent hyaluronan] = UDP + beta-D-glucuronosyl-(1->3)-N-acetyl-beta-D-glucosaminyl-(1->4)-beta-D-glucuronosyl-(1->3)-[nascent hyaluronan]

Vigetti, D.; Viola, M.; Karousou, E.; De Luca, G.; Passi, A. Metabolic control of hyaluronan synthases (2014), Matrix Biol., 35, 8-13.
Organisms: Mammalia, Streptococcus sp., Pasteurella multocida
Protein: hyaD (Q7BLV3) (gene hyaD) [Pasteurella multocida]
Natural substrates and products: UDP-alpha-D-glucuronate + N-acetyl-beta-D-glucosaminyl-(1->4)-beta-D-glucuronosyl-(1->3)-[nascent hyaluronan] -> UDP + beta-D-glucuronosyl-(1->3)-N-acetyl-beta-D-glucosaminyl-(1->4)-beta-D-glucuronosyl-(1->3)-[nascent hyaluronan] [Mammalia, Streptococcus sp., Pasteurella multocida]; UDP-alpha-N-acetyl-D-glucosamine + beta-D-glucuronosyl-(1->3)-N-acetyl-beta-D-glucosaminyl-(1->4)-[nascent hyaluronan] -> UDP + N-acetyl-beta-D-glucosaminyl-(1->4)-beta-D-glucuronosyl-(1->3)-N-acetyl-beta-D-glucosaminyl-(1->4)-[nascent hyaluronan] [Mammalia, Streptococcus sp., Pasteurella multocida]
Substrates and products: a monodispersed hyaluronan chain can be obtained by finely tuning the reaction stoichiometry. The molar ratio of precursors and acceptor molecules has an important role in enzyme kinetics [Pasteurella multocida]; a single protein exerts many functions as binding of two distinct UDP-sugars and binding of two distinct HA acceptor or donor species. The enzyme transfers two different sugars in two different linkages, catalyzes repetitive sugar polymerization, and transfers hyaluronan across the membrane [Mammalia]
Activators (+): cardiolipin (the bacterial enzyme is strictly associated with cardiolipin and the catalytic activity is dependent on such lipid) [Streptococcus sp., Pasteurella multocida]; the isozymes use cytoplasmic UDP-GlcNAc and UDP-GlcUA as precursors to polymerize the hyaluronan chain and to extrude it out of the cell without the necessity of a primer or an anchor protein or lipid [Mammalia]
Function: malfunction (the regulation of isozyme HAS2 by O-GlcNAcylation can have important therapeutic consequences considering that the excess of glucose can lead to a dramatic increase of UDP-GlcNAc and hyaluronan (in particular in cells where the uptake of glucose is insulin-independent). Clinical and experimental evidences show that in hyperglycemic patients and in streptozotocin-induced diabetes animals there is evidence of hyaluronan accumulation both in plasma and in vascular wall) [Mammalia]; metabolism (the most general sensor of cellular nutritional status is the hexosamine biosynthetic pathway that brings to the formation of UDP-GlcNAc and intracellular protein glycosylation by O-linked attachment of the monosaccharide beta-N-acetylglucosamine (O-GlcNAcylation) to specific aminoacid residues. Such highly dynamic and ubiquitous protein modification affects residue Ser221 residue of isozyme HAS2 that lead to a dramatic stabilization of the enzyme in the membrane) [Mammalia]; the mechanism of HAS2 proteasomal degradation is complex and requires additional processes considering the several transmembrane domains of HAS2 and its localization in the plasma membrane [Mammalia]; physiological function (hyaluronan is a glycosaminoglycan composed by repeating units of D-glucuronic acid and N-acetylglucosamine that is ubiquitously present in the extracellular matrix where it has a critical role in the physiology and pathology of several mammalian tissues. Hyaluronan represents a perfect environment in which cells can migrate and proliferate. Several receptors can interact with hyaluronan at cellular level triggering multiple signal transduction responses. The control of the hyaluronan synthesis is therefore critical in extracellular matrix assembly and cell biology, analysis of metabolic regulation of hyaluronan synthesis, overview. In contrast with other glycosaminoglycans, which are synthesized in the Golgi apparatus, hyaluronan is produced at the plasma membrane by hyaluronan synthases (HAS1-3), which use cytoplasmic UDP-glucuronic acid and UDP-N-acetylglucosamine as substrates. UDP-GlcUA and UDP-hexosamine availability is critical for the synthesis of glycosaminoglycans, an energy consuming process) [Mammalia]
Localisation: microsome [Mammalia]; plasma membrane (isozymes HAS1-3) [Mammalia]
Post-translational modification: the treatments of plasma membranes or microsomal membranes with phosphatases or N-glycosidase F reveals that also HAS activity in internal vesicles can be modulated [Mammalia]; phosphoprotein (ERK-mediated serine phosphorylation of all the three HAS isozymes increases their specific activity. AMP activated protein kinase (AMPK) is considered a sensor of the energy status of the cell and is activated by low ATP:AMP ratio, AMPK leads to the inhibition of hyaluronan secretion by HAS2 phosphorylation at residue Thr110) [Mammalia]
Subunits: a single protein exerts many functions as binding of two distinct UDP-sugars and binding of two distinct hyaluronan acceptor or donor species. Class 1 mammalian isozymes have two N-terminal transmembrane domains and several of C-terminal transmembrane domains or membrane associated domains, predicted structural organization of mammalian isozymes, Class 1 mammalian HAS with 6 transmembrane domains and 2 membrane associated domains, structure comparisons, overview [Mammalia]; Streptococcal enzymes have two N-terminal transmembrane domains and several of C-terminal transmembrane domains or membrane associated domains, predicted structural organization of Streptococcal isozymes, structure comparisons, overview [Streptococcus sp.]; the only member of Class 2 HAS, expressed by Pasteurella multocida, has a short C-terminal domain with only 4 transmembrane regions and 2 membrane associated domains, structure comparisons, overview [Pasteurella multocida]
Names used: HAS [Mammalia, Streptococcus sp.]

Li, Y.; Liang, J.; Yang, T.; Monterrosa Mena, J.; Huan, C.; Xie, T.; Kurkciyan, A.; Liu, N.; Jiang, D.; Noble, P.W. Hyaluronan synthase 2 regulates fibroblast senescence in pulmonary fibrosis (2016), Matrix Biol., 55, 35-48.
Organisms: Mus musculus
Protein: Has2 (P70312) (isozyme HAS2)
Function: malfunction (downregulation of HAS2 initiates and regulates fibroblast senescence through a p27-CDK2-SKP2 pathway. Deletion of HAS2 in mouse mesenchymal cells increases the cellular senescence of fibroblasts in bleomycin-induced mouse lung fibrosis in vivo. Overexpression of HAS2 in mesenchymal cells promotes an invasive phenotype resulting in severe fibrosis and downregulation of HAS2 promotes resolution. HAS2 deficiency leads to embryonic lethality. Downregulation of HAS2 increases p27 protein stability. p27 inhibits cell proliferation by regulating CDK2 activity. HAS2 deletion enhances cell stress responses. Phenotypes, detailed overview); physiological function (hyaluronan synthase 2 regulates fibroblast senescence in pulmonary fibrosis. Senescence is implicated in development, cancer, and tissue fibrosis. The chronic inflammation caused by cellular senescence may be related to the pathogenesis of various chronic diseases. Isozyme HAS2 may be a critical regulator of the fate of pulmonary fibrosis. Isozyme HAS2 is the major isoform responsible for hyaluronan production in mesenchymal cells)
Expression: down-regulated (isozyme HAS2 is suppressed in senescent fibroblasts)
Source tissue: fibroblast (HAS2 is suppressed in senescent fibroblasts, real time PCR enzyme expresion in fibrotic and senescent fibroblasts); lung; mesenchymal cell; myofibroblast
Variants: enzyme downregulation by HAS2 siRNA transfection
Cloning: gene HAS2, real-time PCR enzyme expression
Application: medicine (targeting HAS2 to induce fibroblast senescence can be an attractive approach to resolve tissue fibrosis)
Names used: Has2; hyaluronan synthase 2

Garoby-Salom, S.; Rouahi, M.; Mucher, E.; Auge, N.; Salvayre, R.; Negre-Salvayre, A. Hyaluronan synthase-2 upregulation protects smpd3-deficient fibroblasts against cell death induced by nutrient deprivation, but not against apoptosis evoked by oxidized LDL (2015), Redox Biol., 4, 118-126.
Organisms: Mus musculus, Mus musculus 129/Sv
Protein: Has2 (P70312) (isozyme HAS2, gene has2) [Mus musculus, Mus musculus 129/Sv]
Inhibitors (-): ceramide [Mus musculus]
Function: physiological function (recombinant hyaluronan synthase-2 upregulation protects smpd3-deficient fibroblasts against cell death induced by nutrient deprivation, but not against apoptosis evoked by human oxidized LDL. Resistance of fro/fro cells to starvation-induced apoptosis is associated with an increased expression of hyaluronan synthase 2 (HAS2) mRNAs and protein, which is inhibited by ceramide. The protective mechanism of HAS2 involves an increased expression of the heat-shock protein Hsp72, a chaperone with antiapoptotic activity. Antiapoptotic properties of HAS2 , overview) [Mus musculus]
Source tissue: fibroblast [Mus musculus]
Cloning: gene has2, quantitative real time PCR enzyme expression analysis, HAS2 expression is dependent on ceramide generated by neutral type 2 sphingomyelinase, nSMase2, as shown by treatment with C2-ceramide that decreases HAS2 expression in murine fro/fro fibroblasts [Mus musculus]
Names used: Has2 [Mus musculus]; hyaluronan synthase-2 [Mus musculus]

Chavoshinejad, R.; Marei, W.F.; Hartshorne, G.M.; Fouladi-Nashta, A.A. Localisation and endocrine control of hyaluronan synthase (HAS) 2, HAS3 and CD44 expression in sheep granulosa cells (2016), Reprod. Fertil. Dev., 28, 765-775.
Organisms: Ovis aries
Protein: W5PN25, W5PZY5 (gene HAS3)
Expression: up-regulated (17beta-estradiol and different combinations of estradiol, gonadotropins, insulin-like growth factor 1 and insulin iduce the enzyme expression of HAS1-3); up-regulated (17beta-estradiol and different combinations of estradiol, gonadotropins, insulin-like growth factor 1 and insulin iduce the expression of HAS1-3)
Source tissue: granulosa cell (high isozyme content); immunohistochemic localization, highest content in the granulosa layer; theca cell
Cloning: gene HAS1, quantitative real-time PCR isozyme expression analysis; gene HAS2, quantitative real-time PCR isozyme expression analysis; gene HAS3, quantitative real-time PCR isozyme expression analysis
Names used: HA synthase; HA1; HA2; HA3; Has2; Has3

Eisele, A.; Zaun, H.; Kuballa, J.; Elling, L. In vitro one-pot enzymatic synthesis of hyaluronic acid from sucrose and N-acetylglucosamine optimization of the enzyme module system and nucleotide sugar regeneration (2018), ChemCatChem, 10, 2969-2981 .
Organisms: Pasteurella multocida
Protein: hyaD (Q7BLV3)
Substrates and products: [hyaluronan](n) + UDP-alpha-D-glucuronate -> H+ + beta-D-glucuronosyl-(1->4)-[hyaluronan](n) + UDP; [hyaluronan](n) + UDP-N-acetyl-alpha-D-glucosamine -> H+ + N-acetyl-beta-D-glucosaminyl-(1->4)-[hyaluronan](n) + UDP
Metals and ions: K+ (coactivation occurs if K+ is applied together with Mn2+ or Mg2+. With Mn2+, a high UDP reaction rate and high molecular mass of hyaluronic acid (2.45 MDa after 8 h) are achieved. With Mg2+, a low reaction rate and low molecular mass (1.55 MDa after 8 h) are reached. If 10 mM K+ are added to 15 mM Mg2+, a significant increase of the reaction rate by a factor of 2.7 is observed, and the molecular mass is doubled (3.11 MDa after 8 h). The coactivating effect of K+ together with Mn2+ is less pronounced); Mg2+ (Mg2+ activates with an optimum of 15-20 mM leading to about half of the yield obtained with Mn2+ after 8 h); Mn2+ (Mn2+ is the preferred metal ion with an optimum of 10 mM. Presence of Mn2+ induces a concentration-dependent decomposition of UDP-GlcA to its 1,2-cyclic phosphate and UMP, especially promoted at basic pH)
Inhibitors (-): UDP-glucuronate (The substrate UDP-GlcA inhibits pmHAS in concentrations above 8 mM)
KM: 0.8 mM for UDP-alpha-D-glucuronate (pH 7.0, 25 °C, 10 mM MnCl2 and 15 mM UDP-GlcNAc (in absence of HA oligosaccharide as acceptor substrate)); 23.4 mM for UDP-N-acetyl-alpha-D-glucosamine (pH 7.0, 25 °C, 10 mM MnCl2 and 5 mM UDP-GlcA (in absence of HA oligosaccharide as acceptor substrate))
Specific activity: 0.05 µmol/min/mg (presence of 10 mM Mn2+, pH 7.0, 25°C)
pH optimum: highest activity in MES, MOPS and HEPES buffers and lower activity in TRIS-buffer; 5.5-8 (recombinant His-taggged protein, residues 1-703)
Cloning: expression of His-taggged residues 1-703 in Escherichia coli
Application: synthesis (multi-enzyme strategy for the in vitro one-pot synthesis of high-molecular-weight hyaluronic acid from substrates sucrose and N-acetylglucosamine (GlcNAc) with in situ regeneration of nucleotide sugars. With optimized reaction conditions, hyaluronic acid with a molecular mass above 2 MDa is synthesized from catalytic UDP concentrations and 10 mM GlcNAc in less than 10 h)
Names used: HyaD

Yang, J.; Cheng, F.; Yu, H.; Wang, J.; Guo, Z.; Stephanopoulos, G. Key role of the carboxyl terminus of hyaluronan synthase in processive synthesis and size control of hyaluronic acid polymers (2017), Biomacromolecules, 18, 1064-1073 .
Organisms: Streptococcus dysgalactiae subsp. equisimilis
Protein: A0A514TRT9
Substrates and products: a catalysis-transformation-translocation model is proposed for the hyaluronic acid synthesis and translocation processes. The residue R406 and R413 are primarily involved in catalysis, while the residues between 414 and 417 are involved in hyaluronic acid translocation
Variants: delD409-L417 (deletion of 409-DWGTRKKLL-417 causes significant decreases in hyaluronic acid titer and in vitro hyaluronan synthase activity and undetectable hyaluronic acid weight-average molecular weight. Stepping truncations from L417 to K415 have little impact on hyaluronic acid and molecular weight. The removal of L417-K414, the hyaluronic acid titer of the resulting WGTR413 variant dramatically decreased to 16.8% of the wild type, while the same hyaluronic acid molecular weight is still detectable. With the further removal of R413, the hyaluronic acid titer of the resulting WGT412 variant dropps to less than 10% of the wild-type, and no hyaluronic acid products are detectable); K414A (mutation does not notably affect hyaluronic acid titer); K414R (mutation does not notably affect hyaluronic acid titer. The molecular weight of the hyaluronic acid produced by the K414R variant is significantly increased); K415A (mutation does not notably affect hyaluronic acid titer); K415R (mutation does not notably affect hyaluronic acid titer); R406A (hyaluronic acid titer is greatly decreased); R413A (hyaluronic acid titer is greatly decreased); R413K (the variant barely produces hyaluronic acid); T412A (mutations completely deactivates the enzyme); W410A (mutations completely deactivates the enzyme)
Cloning: expression in Escherichia coli

Zhang, L.; Huang, H.; Wang, H.; Chen, J.; Du, G.; Kang, Z. Rapid evolution of hyaluronan synthase to improve hyaluronan production and molecular mass in Bacillus subtilis (2016), Biotechnol. Lett., 38, 2103-2108 .
Organisms: Streptococcus equi subsp. zooepidemicus
Protein: Q84GC8
Variants: N196I/L197R/T202S/D203H/C226F/S231D/V232F/E236Q/S256N/C262S/K294T/N297H/N300K/F303C (the enzyme is engineered to increase hyaluronan production and molecular mass through structural alteration of multiple regions. As compared with other variants and wild-type enzyme, the V5 variant generates a higher hyaluronan titer (2.24 g/l) and molecular weight value (1360000 Da). Following overexpression of the genes tuaD and glmU in Bacillus subtilis V5, hyaluronan production and molecular weight increases further to 2.81 g/l and 2430000 Da, respectively. The results provide a new strategy for producing hyaluronan with higher titers and molecular mass values that could be extended to other polysaccharides, such as heparosan and chondroitin, produced in Bacillus subtilis)
Cloning: expression in Bacillus subtilis
Names used: HAS; hasA

Passi, A.; Vigetti, D.; Buraschi, S.; Iozzo, R.V. Dissecting the role of hyaluronan synthases in the tumor microenvironment (2019), FEBS J., 286, 2937-2949 .
Organisms: Homo sapiens, Mus musculus
Protein: HAS2 (Q92819) [Homo sapiens]; Has2 (P70312) [Mus musculus]
Function: malfunction (Has2-/- mice are embryonic lethal. Has2-/- embryos die between embryonic day 9.5 and 10.5 and exhibit severe cardiac and vascular abnormalities, in addition to yolk sac and somite deformities) [Mus musculus]; physiological function (enzyme expression has a pivotal role in cell motility and invasion. The enzyme regulates tumor progression and cell aggressiveness. Mammary tumor biopsies in which the enzyme (HAS2) is overexpressed display enhanced angiogenesis and inflammatory cells recruitment. HAS2 is a critical factor that induces epithelial-mesenchymal transition) [Homo sapiens]
Expression: up-regulated (MDAMB-231 and HS578T breast cancer cell line express higher levels of hyaluronan synthase 2 mRNA and synthesize higher amounts of hyaluronan than breast cancer cell lines with a less aggressive phenotype, like MCF-7) [Homo sapiens]
Source tissue: Hs-578T cell (MDA-MB-231 and Hs-578T breast cancer cell line express higher levels of HAS2 mRNA and synthesize higher amounts of HA than breast cancer cell lines with a less aggressive phenotype, like MCF-7) [Homo sapiens]; MCF-7 cell (MDA-MB-231 and Hs-578T breast cancer cell line express higher levels of HAS2 mRNA and synthesize higher amounts of HA than breast cancer cell lines with a less aggressive phenotype, like MCF-7) [Homo sapiens]; MDA-MB-231 cell (MDA-MB-231 and Hs-578T breast cancer cell line express higher levels of HAS2 mRNA and synthesize higher amounts of HA than breast cancer cell lines with a less aggressive phenotype, like MCF-7. HAS2 is dramatically increased in bone metastases compared to the parental MDA-MB-231 cells) [Homo sapiens]
Names used: Has2 [Homo sapiens, Mus musculus]; hyaluronan synthases 2 [Homo sapiens, Mus musculus]

Weigel, P.H.; Baggenstoss, B.A.; Washburn, J.L. Hyaluronan synthase assembles hyaluronan on a [GlcNAc(beta1,4)]n-GlcNAc(alpha1->)UDP primer and hyaluronan retains this residual chitin oligomer as a cap at the nonreducing end (2017), Glycobiology, 27, 536-554 .
Organisms: Streptococcus dysgalactiae subsp. equisimilis
Protein: A0A514TRT9
Substrates and products: the enzyme uses chitin-UDPs as primers to initiate hyaluronan synthesis, leaving the non-hyaluronan primer at the nonreducing end. chitin-UDP functions in vitro and in live cells as a primer to initiate synthesis of all HA chains and these primers remain at the nonreducing-ends of hyaluronan chains as residual chitin
Names used: class I hyaluronan synthase; HAS

Yoshida, H.; Aoki, M.; Komiya, A.; Endo, Y.; Kawabata, K.; Nakamura, T.; Sakai, S.; Sayo, T.; Okada, Y.; Takahashi, Y. HYBID (alias KIAA1199/CEMIP) and hyaluronan synthase coordinately regulate hyaluronan metabolism in histamine-stimulated skin fibroblasts (2020), J. Biol. Chem., 295, 2483-2494 .
Organisms: Homo sapiens
Protein: HAS2 (Q92819)
Function: metabolism (histamine controls hyaluronan metabolism by up-regulating HYBID (hyaluronan-binding protein) and down-regulating hyaluronan synthase 2 (HAS2) via distinct signaling pathways downstream of histamine receptor H1)
Expression: down-regulated (histamine increases hyaluronan degradation by up-regulating HYBID (hyaluronan-binding protein) and down-regulating hyaluronan synthase 2 in human skin fibroblasts in a dose- and time-dependent manner and thereby decreases the total amounts and sizes of newly produced hyaluronan)
Source tissue: skin fibroblast
Names used: Has2; hyaluronan synthase 2

Yang, G.; Jiang, B.; Cai, W.; Liu, S.; Zhao, S. Hyaluronan and hyaluronan synthases expression and localization in embryonic mouse molars (2016), J. Mol. Histol., 47, 413-420 .
Organisms: Mus musculus
Protein: Has3 (O08650), Has2 (P70312), Has1 (Q61647)
Substrates and products: hyaluronan synthase 1 and hyaluronan synthase 2 synthesize high molecular weight hyaluronan, while hyaluronan synthase 3 synthesizes low lecular weight hyaluronan
Function: metabolism (hyaluronan is expressed in a temporal-spatial expression pattern and may play a role in embryonic tooth morphogenesis. The difference in the distribution and expression of the three hyaluronan synthases at different developmental stages also supports their roles in cell proliferation, cell differentiation and cell migration)
Source tissue: molaris (embryonic mouse molar. Difference in the distribution and expression of the three hyaluronan synthases at different developmental stages. Hyaluronan synthase 1 and hyaluronan synthase 2, but not hyaluronan synthase 3, are highly expressed in the bud stage)
Names used: HAS-1; HAS-2; HAS-3

Lai, Z.; Teo, C. Cloning and expression of hyaluronan synthase (hasA) in recombinant Escherichia coli BL21 and its hyaluronic acid production in shake flask culture (2019), Malays. J. Microbiol., 15, 575-582 .
Organisms: Streptococcus equi subsp. zooepidemicus
Protein: Q84GC8
Cloning: expression in Escherichia coli BL21
Application: synthesis the hasA gene is cloned and expressed in Escherichia coli BL21 and the use this recombinant Escherichia coli strain BL21 is used as host in order to explore the biosynthetic capabilities for hyaluronan production (concentration and molecular weight) in batch fermentation using shake flask culture. High hyaluronan production (0.115 g/l) is achieved in nutrient rich media with 50 g/l glucose concentration. With addition of 1.0 mM isopropyl beta-D-1-thiogalactopyranoside, the highest hyaluronan production (0.532 g/l) and molecular weight at 34600 Da is achieved which is around fivefold higher compared to without isopropyl beta-D-1-thiogalactopyranoside
Names used: hasA

Homann, S.; Grandoch, M.; Kiene, L.S.; Podsvyadek, Y.; Feldmann, K.; Rabausch, B.; Nagy, N.; Lehr, S.; Kretschmer, I.; Oberhuber, A.; Bollyky, P.; Fischer, J.W. Hyaluronan synthase 3 promotes plaque inflammation and atheroprogression (2018), Matrix Biol., 66, 67-80 .
Organisms: Mus musculus
Protein: Has3 (O08650)
Function: malfunction (Has3/Apoe double deficient mice develop less atherosclerosis characterized by decreased Th1-cell responses, decreased IL-12 release, and decreased macrophage-driven inflammation); physiological function (hyaluronan synthase 3 promotes plaque inflammation and atheroprogression. Hyaluronan synthase 3 expression in vascular smooth muscle cells is found to be regulated by interleukin 1 beta (IL-1beta) in an NFkappaB dependent manner)
Expression: up-regulated (Has3 expression is increased early during lesion formation when macrophages enter atherosclerotic plaques)
Source tissue: vascular smooth muscle cell
Application: drug development (inhibition of hyaluronan synthase 3-dependent synthesis of hyaluronan dampens systemic Th1 cell polarization and reduces plaque inflammation. Hyaluronan synthase 3 might be a promising therapeutic target in atherosclerosis. Because hyaluronan synthase 3 is regulated by IL-1beta, therapeutic anti-IL-1beta antibodies, may exert their beneficial effects on inflammation in post-myocardial infarction patients in part via effects on hyaluronan synthase 3)
Names used: HA synthase 3; Has3; hyaluronan synthase 3

Mehic, M.; de Sa, V.K.; Hebestreit, S.; Heldin, C.H.; Heldin, P. The deubiquitinating enzymes USP4 and USP17 target hyaluronan synthase 2 and differentially affect its function (2017), Oncogenesis, 6, e348 .
Organisms: Homo sapiens
Protein: HAS2 (Q92819)
Source tissue: HEK-293T cell
Post-translational modification: ubiquitination (the enzyme is regulated by post-translational modifications, including ubiquitination. The deubiquitinating enzymes USP4 and USP17 target hyaluronan synthase 2 and differentially affect its function)
Names used: Has2; hyaluronan synthase 2

Agarwal, G.; K V, K.; Prasad, S.B.; Bhaduri, A.; Jayaraman, G. Biosynthesis of Hyaluronic acid polymer Dissecting the role of sub structural elements of hyaluronan synthase (2019), Sci. Rep., 9, 12510 .
Organisms: Streptococcus equi subsp. zooepidemicus
Protein: Q84GC8
Substrates and products: a three-dimensional atomic scale model of class I hyaluronan synthase enzymes is presented to gain insights on functional features. 9 hyaluronan synthase-specific sub-structural elements are identified. Docking studies with UDP-substrates in the enzyme show highly overlapping single binding sites for the two UDP-substrates. In-silico and mutation studies identify functional elements implicated in polymer binding and influencing hyaluronic acid production. The studies indicate a substrate binding role for Lys139, and a critical role for Gln248 and Thr283. Anisotropic Network Modeling (ANM)-based model is analysed to assess collective global dynamics in the enzyme. Based on ligand binding landscape and architecture of functional elements, a plausible three-step molecular mechanism to extend hyaluronic acid polymer from its reducing end is proposed. The release of UDP from polymeric end may be required for glycosyltransferase reaction
Names used: HAS

Yang, Y.M.; Noureddin, M.; Liu, C.; Ohashi, K.; Kim, S.Y.; Ramnath, D.; Powell, E.E.; Sweet, M.J.; Roh, Y.S.; Hsin, I.F.; Deng, N.; Liu, Z.; Liang, J.; Mena, E.; Shouhed, D.; Schwabe, R.F.; Jiang, D.; Lu, S.C.; Noble, P.W.; Seki, E. Hyaluronan synthase 2-mediated hyaluronan production mediates Notch1 activation and liver fibrosis (2019), Sci. Transl. Med., 11, eaat9284 .
Organisms: Homo sapiens, Mus musculus
Protein: HAS2 (Q92819) [Homo sapiens]; Has2 (P70312) [Mus musculus]
Function: metabolism (hyaluronan synthase 2 expression is elevated in both human and murine liver fibrosis. The enzyme actively synthesizes hyaluronan in hepatic stellate cells and promotes activation of hepatic stellate cells and liver fibrosis through Notch1) [Homo sapiens, Mus musculus]
Expression: up-regulated (hyaluronan synthase 2 expression is elevated in both human and murine liver fibrosis. The enzyme is transcriptionally up-regulated by transforming growth factor-beta through Wilms tumor 1 to promote fibrogenic, proliferative, and invasive properties of HSCs via CD44, Toll-like receptor 4, and newly identified downstream effector Notch1) [Homo sapiens, Mus musculus]
Source tissue: hepatic stellate cell [Homo sapiens, Mus musculus]
Application: drug development (the enzyme actively synthesizes hyaluronan in hepatic stellate cells and promotes hepatic stellate cells activation and liver fibrosis through Notch1. Targeted hyaluronan inhibition may have potential to be an effective therapy for liver fibrosis) [Homo sapiens, Mus musculus]
Names used: Has2 [Homo sapiens, Mus musculus]; hyaluronan synthase 2 [Homo sapiens, Mus musculus]